# cig1

Organism: Schizosaccharomyces pombe
Source: Gene Ontology annotations (PomBase)

Activated targets (1):
- cdc2 (SPBC11B10.09), cyclin-dependent protein kinase Cdk1/Cdc2: target of cyclin-dependent protein serine/threonine kinase activator activity, experiment, during or as part of mitotic S phase, PMID 9430640; target of cyclin-dependent protein serine/threonine kinase activator activity, experiment, during or as part of mitotic G2 phase, PMID 9430640

Regulator gene: SPCC4E9.02, G1/S-specific B-type cyclin Cig1
